Pathway figure: Different roles of Gq- and Gs-coupled GPCRs expressed by AgRP neurons in food intake
Paper: Expanding frontiers in weight-control research explored by young investigators. Yoshiro Ishimaru, et al. J Physiol Sci. 2017;67(1):83-95. PMC5138253, F5
Possible Homo sapiens genes, matched automatically to the figure's text: CA11, NPY, AGRP

Caption: Different roles of Gq- and Gs-coupled GPCRs expressed by AgRP neurons in food intake. Gq-coupled GPCRs (e.g., ghrelin receptors) stimulate the calcium signaling pathway, resulting in an acute feeding response caused by NPY and GABA release. By contrast, Gs-coupled GPCRs (e.g., PACAP receptors) stimulate the cAMP signaling pathway, resulting in long-lasting feeding caused by AgRP release
